CCR5-CNIH4 complex
Homo sapiens, CORUM

CNIH4 interacts with newly synthesized G protein-coupled receptors (GPCR) and controls their export from the endoplasmic reticulum (PMID: 24405750).

Functions: intracellular protein transport; G protein-coupled receptor signaling pathway; chemokine-mediated signaling pathway
Cell line: HEK293 cells
Purification: bioluminescence resonance energy transfer
Reference: PMID 24405750

Subunits (2):
- CCR5 (C-C motif chemokine receptor 5): C-C chemokine receptor type 5
- CNIH4 (cornichon family member 4): Protein cornichon homolog 4
